RAB13: pathway-derived functional interactions
Reactome functional interaction network. Organism: Homo sapiens.

RAB13 acts on [activation] CALM3, EXOC1, EXOC2, EXOC3, EXOC4, EXOC5, EXOC6, EXOC7, EXOC8, MYO1C, RALA.
RAB13 is acted on by [activation] LNPEP, TBC1D1, TBC1D4.
RAB13 is functionally linked, without direction, to [same complex, shared input] CHM, CHML, RABGGTA, RABGGTB.
RAB13 is functionally linked, without direction, to [same complex] GDI1, GDI2.
RAB13 is functionally linked, without direction, to [same reaction] C2CD5, MYH9, MYO5A, RAB11A, RAC1, RHOQ.